Curated chemical-gene interactions, Comparative Toxicogenomics Database
Organism: Homo sapiens

Effects on cell and tissue processes:
- the compound affects gene expression, in Serum (PMID 15640331)

Compound: Polypropylenes (MeSH D011126)
